MNXR177577: Dimethylsulfoniopropioyl-CoA synthase

Reaction: dimethylsulfoniopropanoyl-CoA + H2O = H(+) + S,S-dimethyl-beta-propiothetin + CoA
Mass and charge balanced.
EC numbers: 4.4.1.-

The same reaction in each source database:
- ModelSEED rxn25822 (Dimethylsulfoniopropioyl-CoA synthase; RXN-9760.c): CoA + H+ + DMSP = H2O + DMSP-CoA
